(R)-Nephthenol
KEGG compound C20923
Also called: 2-[(1R,3E,7E,11E)-4,8,12-Trimethyltetradeca-3,7,11-trien-1-yl]propan-2-ol

[Properties]
- Formula: C20H34O
- Exact mass: 290.2610
- Mol weight: 290.48

[Reactions]
- Geranylgeranyl diphosphate + H2O <=> (R)-Nephthenol + Diphosphate (R10897, EC 4.2.3.149)

[Classification]
- Lipids > PR  Prenol lipids > PR01 Isoprenoids > PR0104 C20 isoprenoids (diterpenes) > PR010419 Cembrane diterpenoids

[Cross-references]
- PubChem: 254741386
